MNXR148446: S-alkyl-L-cysteine S-oxide alkyl-sulfenate-lyase

Reaction: 2-aminoprop-2-enoate (MNXM734499) + an S-alkyl sulfenate (MNXM737191) = an S-alkyl-L-cysteine S-oxide (MNXM741358)
Not balanced or not checked.
EC numbers: 4.4.1.4 (alliin lyase)

The same reaction in each source database:
- KEGG R03901 (S-alkyl-L-cysteine S-oxide alkyl-sulfenate-lyase): S-Alkyl-L-cysteine S-oxide <=> Alkyl sulfenate + Dehydroalanine
- Rhea 20141: an S-alkyl-L-cysteine S-oxide = an S-alkyl sulfenate + 2-aminoprop-2-enoate
- ModelSEED rxn06517 (S-Alkyl-L-cysteine S-oxide alkyl-sulfenate-lyase; R03901): S-Alkyl-L-cysteine S-oxide = Dehydroalanine + Alkyl sulfenate
